3beta-hydroxy-Delta(5)-steroid (Homo sapiens): relations recorded in HumanCyc
The pairs below are inferred automatically from reactions and complexes. Any citations are for those, not for the pair itself.

3beta-hydroxy-Delta(5)-steroid is used to produce 3-oxo-Delta(5)-steroid.